# TRIM43
Organism: Homo sapiens
Identifier: Q96BQ3
Protein name: Tripartite motif-containing protein 43

Regulation collected from pathway and interaction resources:
1. BIRC6+RPS27A complex activates TRIM43 [SIGNOR; PMID 34199813]
2. BIRC6+UBA52 complex activates TRIM43 [SIGNOR; PMID 34199813]
3. BIRC6+UBB complex activates TRIM43 [SIGNOR; PMID 34199813]
4. BIRC6+UBC complex activates TRIM43 [SIGNOR; PMID 34199813]
5. RPS27A+UBE2A complex activates TRIM43 [SIGNOR; PMID 34199813]
6. RPS27A+UBE2B complex activates TRIM43 [SIGNOR; PMID 34199813]
7. RPS27A+UBE2C complex activates TRIM43 [SIGNOR; PMID 34199813]
8. RPS27A+UBE2D1 complex activates TRIM43 [SIGNOR; PMID 34199813]
9. RPS27A+UBE2D2 complex activates TRIM43 [SIGNOR; PMID 34199813]
10. RPS27A+UBE2D3 complex activates TRIM43 [SIGNOR; PMID 34199813]
11. RPS27A+UBE2D4 complex activates TRIM43 [SIGNOR; PMID 34199813]
12. RPS27A+UBE2E1 complex activates TRIM43 [SIGNOR; PMID 34199813]
13. RPS27A+UBE2E2 complex activates TRIM43 [SIGNOR; PMID 34199813]
14. RPS27A+UBE2E3 complex activates TRIM43 [SIGNOR; PMID 34199813]
15. RPS27A+UBE2G1 complex activates TRIM43 [SIGNOR; PMID 34199813]
16. RPS27A+UBE2G2 complex activates TRIM43 [SIGNOR; PMID 34199813]
17. RPS27A+UBE2H complex activates TRIM43 [SIGNOR; PMID 34199813]
18. RPS27A+UBE2I complex activates TRIM43 [SIGNOR; PMID 34199813]
19. RPS27A+UBE2J1 complex activates TRIM43 [SIGNOR; PMID 34199813]
20. RPS27A+UBE2J2 complex activates TRIM43 [SIGNOR; PMID 34199813]
21. RPS27A+UBE2K complex activates TRIM43 [SIGNOR; PMID 34199813]
22. RPS27A+UBE2L3 complex activates TRIM43 [SIGNOR; PMID 34199813]
23. RPS27A+UBE2L5 complex activates TRIM43 [SIGNOR; PMID 34199813]
24. RPS27A+UBE2L6 complex activates TRIM43 [SIGNOR; PMID 34199813]
25. RPS27A+UBE2M complex activates TRIM43 [SIGNOR; PMID 34199813]
26. RPS27A+UBE2N complex activates TRIM43 [SIGNOR; PMID 34199813]
27. RPS27A+UBE2NL complex activates TRIM43 [SIGNOR; PMID 34199813]
28. RPS27A+UBE2Q1 complex activates TRIM43 [SIGNOR; PMID 34199813]
29. RPS27A+UBE2Q2 complex activates TRIM43 [SIGNOR; PMID 34199813]
30. RPS27A+UBE2R2 complex activates TRIM43 [SIGNOR; PMID 34199813]
31. RPS27A+UBE2S complex activates TRIM43 [SIGNOR; PMID 34199813]
32. RPS27A+UBE2T complex activates TRIM43 [SIGNOR; PMID 34199813]
33. RPS27A+UBE2U complex activates TRIM43 [SIGNOR; PMID 34199813]
34. RPS27A+UBE2V1 complex activates TRIM43 [SIGNOR; PMID 34199813]
35. RPS27A+UBE2V2 complex activates TRIM43 [SIGNOR; PMID 34199813]
36. RPS27A+UBE2W complex activates TRIM43 [SIGNOR; PMID 34199813]
37. RPS27A+UBE2Z complex activates TRIM43 [SIGNOR; PMID 34199813]
38. UBA52+UBE2A complex activates TRIM43 [SIGNOR; PMID 34199813]
39. UBA52+UBE2B complex activates TRIM43 [SIGNOR; PMID 34199813]
40. UBA52+UBE2C complex activates TRIM43 [SIGNOR; PMID 34199813]
41. UBA52+UBE2D1 complex activates TRIM43 [SIGNOR; PMID 34199813]
42. UBA52+UBE2D2 complex activates TRIM43 [SIGNOR; PMID 34199813]
43. UBA52+UBE2D3 complex activates TRIM43 [SIGNOR; PMID 34199813]
44. UBA52+UBE2D4 complex activates TRIM43 [SIGNOR; PMID 34199813]
45. UBA52+UBE2E1 complex activates TRIM43 [SIGNOR; PMID 34199813]
46. UBA52+UBE2E2 complex activates TRIM43 [SIGNOR; PMID 34199813]
47. UBA52+UBE2E3 complex activates TRIM43 [SIGNOR; PMID 34199813]
48. UBA52+UBE2G1 complex activates TRIM43 [SIGNOR; PMID 34199813]
49. UBA52+UBE2G2 complex activates TRIM43 [SIGNOR; PMID 34199813]
50. UBA52+UBE2H complex activates TRIM43 [SIGNOR; PMID 34199813]
51. UBA52+UBE2I complex activates TRIM43 [SIGNOR; PMID 34199813]
52. UBA52+UBE2J1 complex activates TRIM43 [SIGNOR; PMID 34199813]
53. UBA52+UBE2J2 complex activates TRIM43 [SIGNOR; PMID 34199813]
54. UBA52+UBE2K complex activates TRIM43 [SIGNOR; PMID 34199813]
55. UBA52+UBE2L3 complex activates TRIM43 [SIGNOR; PMID 34199813]
56. UBA52+UBE2L5 complex activates TRIM43 [SIGNOR; PMID 34199813]
57. UBA52+UBE2L6 complex activates TRIM43 [SIGNOR; PMID 34199813]
58. UBA52+UBE2M complex activates TRIM43 [SIGNOR; PMID 34199813]
59. UBA52+UBE2N complex activates TRIM43 [SIGNOR; PMID 34199813]
60. UBA52+UBE2NL complex activates TRIM43 [SIGNOR; PMID 34199813]
61. UBA52+UBE2Q1 complex activates TRIM43 [SIGNOR; PMID 34199813]
62. UBA52+UBE2Q2 complex activates TRIM43 [SIGNOR; PMID 34199813]
63. UBA52+UBE2R2 complex activates TRIM43 [SIGNOR; PMID 34199813]
64. UBA52+UBE2S complex activates TRIM43 [SIGNOR; PMID 34199813]
65. UBA52+UBE2T complex activates TRIM43 [SIGNOR; PMID 34199813]
66. UBA52+UBE2U complex activates TRIM43 [SIGNOR; PMID 34199813]
67. UBA52+UBE2V1 complex activates TRIM43 [SIGNOR; PMID 34199813]
68. UBA52+UBE2V2 complex activates TRIM43 [SIGNOR; PMID 34199813]
69. UBA52+UBE2W complex activates TRIM43 [SIGNOR; PMID 34199813]
70. UBA52+UBE2Z complex activates TRIM43 [SIGNOR; PMID 34199813]
71. UBB+UBE2A complex activates TRIM43 [SIGNOR; PMID 34199813]
72. UBB+UBE2B complex activates TRIM43 [SIGNOR; PMID 34199813]
73. UBB+UBE2C complex activates TRIM43 [SIGNOR; PMID 34199813]
74. UBB+UBE2D1 complex activates TRIM43 [SIGNOR; PMID 34199813]
75. UBB+UBE2D2 complex activates TRIM43 [SIGNOR; PMID 34199813]
76. UBB+UBE2D3 complex activates TRIM43 [SIGNOR; PMID 34199813]
77. UBB+UBE2D4 complex activates TRIM43 [SIGNOR; PMID 34199813]
78. UBB+UBE2E1 complex activates TRIM43 [SIGNOR; PMID 34199813]
79. UBB+UBE2E2 complex activates TRIM43 [SIGNOR; PMID 34199813]
80. UBB+UBE2E3 complex activates TRIM43 [SIGNOR; PMID 34199813]
81. UBB+UBE2G1 complex activates TRIM43 [SIGNOR; PMID 34199813]
82. UBB+UBE2G2 complex activates TRIM43 [SIGNOR; PMID 34199813]
83. UBB+UBE2H complex activates TRIM43 [SIGNOR; PMID 34199813]
84. UBB+UBE2I complex activates TRIM43 [SIGNOR; PMID 34199813]
85. UBB+UBE2J1 complex activates TRIM43 [SIGNOR; PMID 34199813]
86. UBB+UBE2J2 complex activates TRIM43 [SIGNOR; PMID 34199813]
87. UBB+UBE2K complex activates TRIM43 [SIGNOR; PMID 34199813]
88. UBB+UBE2L3 complex activates TRIM43 [SIGNOR; PMID 34199813]
89. UBB+UBE2L5 complex activates TRIM43 [SIGNOR; PMID 34199813]
90. UBB+UBE2L6 complex activates TRIM43 [SIGNOR; PMID 34199813]
91. UBB+UBE2M complex activates TRIM43 [SIGNOR; PMID 34199813]
92. UBB+UBE2N complex activates TRIM43 [SIGNOR; PMID 34199813]
93. UBB+UBE2NL complex activates TRIM43 [SIGNOR; PMID 34199813]
94. UBB+UBE2Q1 complex activates TRIM43 [SIGNOR; PMID 34199813]
95. UBB+UBE2Q2 complex activates TRIM43 [SIGNOR; PMID 34199813]
96. UBB+UBE2R2 complex activates TRIM43 [SIGNOR; PMID 34199813]
97. UBB+UBE2S complex activates TRIM43 [SIGNOR; PMID 34199813]
98. UBB+UBE2T complex activates TRIM43 [SIGNOR; PMID 34199813]
99. UBB+UBE2U complex activates TRIM43 [SIGNOR; PMID 34199813]
100. UBB+UBE2V1 complex activates TRIM43 [SIGNOR; PMID 34199813]
101. UBB+UBE2V2 complex activates TRIM43 [SIGNOR; PMID 34199813]
102. UBB+UBE2W complex activates TRIM43 [SIGNOR; PMID 34199813]
103. UBB+UBE2Z complex activates TRIM43 [SIGNOR; PMID 34199813]
104. UBC+UBE2A complex activates TRIM43 [SIGNOR; PMID 34199813]
105. UBC+UBE2B complex activates TRIM43 [SIGNOR; PMID 34199813]
106. UBC+UBE2C complex activates TRIM43 [SIGNOR; PMID 34199813]
107. UBC+UBE2D1 complex activates TRIM43 [SIGNOR; PMID 34199813]
108. UBC+UBE2D2 complex activates TRIM43 [SIGNOR; PMID 34199813]
109. UBC+UBE2D3 complex activates TRIM43 [SIGNOR; PMID 34199813]
110. UBC+UBE2D4 complex activates TRIM43 [SIGNOR; PMID 34199813]
111. UBC+UBE2E1 complex activates TRIM43 [SIGNOR; PMID 34199813]
112. UBC+UBE2E2 complex activates TRIM43 [SIGNOR; PMID 34199813]
113. UBC+UBE2E3 complex activates TRIM43 [SIGNOR; PMID 34199813]
114. UBC+UBE2G1 complex activates TRIM43 [SIGNOR; PMID 34199813]
115. UBC+UBE2G2 complex activates TRIM43 [SIGNOR; PMID 34199813]
116. UBC+UBE2H complex activates TRIM43 [SIGNOR; PMID 34199813]
117. UBC+UBE2I complex activates TRIM43 [SIGNOR; PMID 34199813]
118. UBC+UBE2J1 complex activates TRIM43 [SIGNOR; PMID 34199813]
119. UBC+UBE2J2 complex activates TRIM43 [SIGNOR; PMID 34199813]
120. UBC+UBE2K complex activates TRIM43 [SIGNOR; PMID 34199813]
121. UBC+UBE2L3 complex activates TRIM43 [SIGNOR; PMID 34199813]
122. UBC+UBE2L5 complex activates TRIM43 [SIGNOR; PMID 34199813]
123. UBC+UBE2L6 complex activates TRIM43 [SIGNOR; PMID 34199813]
124. UBC+UBE2M complex activates TRIM43 [SIGNOR; PMID 34199813]
125. UBC+UBE2N complex activates TRIM43 [SIGNOR; PMID 34199813]
126. UBC+UBE2NL complex activates TRIM43 [SIGNOR; PMID 34199813]
127. UBC+UBE2Q1 complex activates TRIM43 [SIGNOR; PMID 34199813]
128. UBC+UBE2Q2 complex activates TRIM43 [SIGNOR; PMID 34199813]
129. UBC+UBE2R2 complex activates TRIM43 [SIGNOR; PMID 34199813]
130. UBC+UBE2S complex activates TRIM43 [SIGNOR; PMID 34199813]
131. UBC+UBE2T complex activates TRIM43 [SIGNOR; PMID 34199813]
132. UBC+UBE2U complex activates TRIM43 [SIGNOR; PMID 34199813]
133. UBC+UBE2V1 complex activates TRIM43 [SIGNOR; PMID 34199813]
134. UBC+UBE2V2 complex activates TRIM43 [SIGNOR; PMID 34199813]
135. UBC+UBE2W complex activates TRIM43 [SIGNOR; PMID 34199813]
136. UBC+UBE2Z complex activates TRIM43 [SIGNOR; PMID 34199813]
137. E2F4 (Transcription factor E2F4) regulates transcription of TRIM43 [HTRIdb; PMID 17531812]
138. Binding partners, no direction known: ENOX1 [HuRI, IntAct; PMID 25416956, 32296183]

Intercellular roles and location: intracellular